# tumor necrosis factor receptor superfamily member 25
KEGG ortholog K05160
Symbol: TNFRSF25

Pathways:
- Cytokine-cytokine receptor interaction (map04060)

Functional classification:
- KEGG Orthology (KO) > Brite Hierarchies > Protein families: signaling and cellular processes > Cytokine receptors
- Cytokine receptors > Tumor necrosis factor receptors > TNF receptor superfamily

Genes in model organisms:
- Homo sapiens (human): TNFRSF25
- Mus musculus (house mouse): Tnfrsf25
- Rattus norvegicus (rat): Tnfrsf25

Cross-references:
- GO: 0005031

References:
- Kitson J et al. A death-domain-containing receptor that mediates apoptosis. Nature 384:372-5 (1996) PMID:8934525
- Marsters SA et al. Apo-3, a new member of the tumor necrosis factor receptor family, contains a death domain and activates apoptosis and NF-kappa B. Curr Biol 6:1669-76 (1996) PMID:8994832
